lead titanate zirconate
Rattus norvegicus, Comparative Toxicogenomics Database, MeSH C065536

Lead titanate zirconate results in decreased expression of protein:
- Cdc42, Dcc, Ntn1, Rac1 (PMID 24203571)

Lead titanate zirconate results in increased expression of protein:
- Rhoa (PMID 24203571)

Interactions in context:
- exoenzyme C3, Clostridium botulinum inhibits the reaction [lead titanate zirconate results in decreased expression of CDC42 protein] (PMID 24203571)
- exoenzyme C3, Clostridium botulinum inhibits the reaction [lead titanate zirconate results in decreased expression of DCC protein] (PMID 24203571)
- exoenzyme C3, Clostridium botulinum inhibits the reaction [lead titanate zirconate results in decreased expression of NTN1 protein] (PMID 24203571)
- exoenzyme C3, Clostridium botulinum inhibits the reaction [lead titanate zirconate results in decreased expression of RAC1 protein] (PMID 24203571)
- exoenzyme C3, Clostridium botulinum inhibits the reaction [lead titanate zirconate results in increased expression of RHOA protein] (PMID 24203571)

Effects on cell and tissue processes:
- lead titanate zirconate results in increased positive regulation of axon extension, in Cerebral Cortex, Neurons, Cells, Cultured (PMID 24203571)
- lead titanate zirconate results in increased positive regulation of excitatory postsynaptic potential, in Cerebral Cortex, Neurons, Cells, Cultured (PMID 24203571)
